Organism: Blochmanniella floridana

Sub-pathway: L-methionine from L-homocysteine (MetE route)
Step 1 of 1: 5-methyltetrahydropteroyltriglutamate--homocysteine methyltransferase, gene metE (Bfl625), UniProt Q7VRI8, EC 2.1.1.14
  5-methyltetrahydropteroyltri-L-glutamate + L-homocysteine = tetrahydropteroyltri-L-glutamate + L-methionine [RHEA:21196]
  Cofactors: Zn(2+)
  Function: Catalyzes the transfer of a methyl group from 5-methyltetrahydrofolate to homocysteine resulting in methionine formation.
  Evidence for the pathway: by sequence model

Pathway: L-methionine biosynthesis via de novo pathway (amino-acid biosynthesis) in Blochmanniella floridana.
